Relations of Homo sapiens SHARPIN in PhosphoSitePlus, through Pathway Commons

SHARPIN has its phosphorylation controlled by MAPK1 [PMID 18669648, 21712546, 22424773, 22617229, 23186163, 23312004 and 9 more]; MAPK3 [PMID 18669648, 21712546, 22424773, 22617229, 23186163, 23312004 and 9 more].